Pathway figure: A High Quality Draft Consensus Sequence of the Genome of a Heterozygous Grapevine Variety
Paper: A High Quality Draft Consensus Sequence of the Genome of a Heterozygous Grapevine Variety. Riccardo Velasco, et al. PLoS One. 2007;2(12):e1326. PMC2147077, F4
Candidate Homo sapiens genes, from OCR of the figure and alias matching: FH, TES, KLHL27, IDI1
Candidate Mus musculus genes, from OCR of the figure and alias matching: fh, Lar, Tes, Ipp, Idi1, Pt, hs

Caption: A) V. vinifera general pathway for phenolics biosynthesis leading to stilbenes (C6-C2-C6) and flavonoids (C6-C3-C6). For each enzyme, the gene copy number is reported in brackets. Genes were identified by similarity search using BLAST where the references were the sequences of phenolic biosynthetic genes previously characterized in grape and in other plant species. Putative homologues and gene copy numbers were determined by comparing aligned amino acid sequences based on a threshold of 80% similarity between the grape sequences, and 60% similarity between grape and other species. For the large StSy, PAL and F3'5'H families, phylogenetic analysis was performed with MEGA4 package after aligning with ClustalW . The following enzymes involved in the pathway are shown: PAL, phenylalanine ammonia-lyase; C4H, cinnamate 4-hydroxylase; 4CL, 4-coumarate-CoA ligase; CHS, chalcone synthase; StSy, stilbene synthase; RSGT, resveratrol glucosyltransferase; CHI, chalcone isomerase; F3H, flavanone 3-hydroxylase; F3'H, flavonoid 3′-hydroxylase; F3'5'H, flavonoid 3′,5′-hydroxylase; DFR, dihydroflavonol-4-reductase; FLS, flavonol synthase; LDOX, leucoanthocyanidin dioxygenase; LAR, leucoanthocyanidin reductase; ANR, anthocyanidin reductase; UFGT, UDP-glucose:flavonoid 3-O-glucosyltransferase; OMT, O-methyltransferase; ACCase, acetyl CoA carboxylase. PA refers to proanthocyanidins. Enzymatic steps that have not been experimentally confirmed are marked with an asterisk (*). B) Steps of plastidic isoprenoid pathway and monoterpenoids biosynthesis. For each enzyme, the gene copy number is reported in brackets. Gene annotation was performed as described in . Abbreviations: G3P, glyceraldehyde 3-phosphate; DXP, 1-deoxy-D-xylulose-5-phosphate; MEP, 2-C-methyl-D-erythritol 4-phosphate; CDP-ME, 4-diphosphocytidyl-2C-methyl-D-erythritol; CDP-MEP, 4-diphosphocytidyl-2Cmethyl-D-erythritol 2-phosphate; ME-cPP, 2C-ethyl-erythritol 2,4-cyclodiphosphate; HMBPP, 1-hydroxy-2-methyl-2-(E)-butenyl 4-diphosphate; IPP, isopentenyl pyrophosphate; DMAPP, dimethylallyl pyrophosphate. The enzymes in the pathway are indicated in blue: DXS, 1-deoxy-D-xylulose 5-phosphate synthase; DXR 1-deoxy-D-xylulose 5-phosphate reductase; ISPD, 4-diphosphocytidyl-2-C-methyl-D-erythritol synthase; ISPE, 4-diphosphocytidyl-2-C-methyl-D-erythritol kinase; ISPF, 2-C-methyl-D-erythritol 2,4-cyclodiphosphate synthase; ISPG, 2-C-methyl-D-erythritol 2,4-cyclodiphosphate synthase and ISPH 2-C-methyl-D-erythritol 2,4-cyclodiphosphate reductase (ISPG and ISPH are probably the same enzyme and convert directly MEcPP in IPP and DMAPP); ISPA, geranyltransferase; IDI, isopentenyl diphosphate delta-isomerase; PT, prenyltransferase; LIMS, limonene synthase; LIS, linalool synthase; GES, geraniol synthase; TES, α-terpineol synthase; TPS-CIN, myrcene/(E)-beta-ocimene synthase; CYTP450, cytochrome P450 hydroxylase; ALDH, aldehyde dehydrogenase; NADPDH, NADP dehydrogenase. Enzymatic steps that have not been experimentally confirmed are marked with an asterisk (*).
